MNXR206303: reaction in the MetaNetX namespace

Reaction: PMF (MNXM01) [side 1] + 2-phenylethylamine (MNXM660) [side 1] = PMF (MNXM01) [side 2] + 2-phenylethylamine (MNXM660) [side 2]
Mass and charge balanced. Transport between compartments.
Compounds:
- PMF (MNXM01; mnx:PMF), H, charge 1, SMILES [H+]
- 2-phenylethylamine (MNXM660; chebi:225237), C8H12N, charge 1, SMILES [NH3+]CCC1=CC=CC=C1

The same reaction in each source database:
- VMH PEAMNt2r: h [extracellular] + 2-phenylethanamine [extracellular] => h [cytosol] + 2-phenylethanamine [cytosol]
- VMH PEAMNt2rpp: h [periplasm] + 2-phenylethanamine [periplasm] => h [cytosol] + 2-phenylethanamine [cytosol]
